# limonoid glucosyltransferase
KEGG ortholog K08236
EC: 2.4.1.210

Functional classification:
KEGG Orthology (KO) > Brite Hierarchies > Protein families: metabolism > Glycosyltransferases
Enzymes > 2. Transferases > 2.4  Glycosyltransferases > 2.4.1  Hexosyltransferases > 2.4.1.210  limonoid glucosyltransferase
Glycosyltransferases > Others > Hydrophobic molecule

Cross-references:
GO: 0050645
CAZy: GT1

References:
Kita M et al. Molecular cloning and characterization of a novel gene encoding limonoid UDP-glucosyltransferase in Citrus. FEBS Lett 469:173-8 (2000) PMID:10713266
